L 754394
Homo sapiens, Comparative Toxicogenomics Database, MeSH C094644

L 754394 results in decreased activity of protein:
- CYP3A4 (PMID 10997946)

Interactions in context:
- [L 754394 results in decreased activity of CYP3A4 protein] which results in decreased chemical synthesis of 1-hydroxymethylmidazolam (PMID 10997946)
- [L 754394 results in decreased activity of CYP3A4 protein] which results in decreased hydroxylation of Midazolam (PMID 10997946)
